FNDC3A: innate immunity interactions
Curated in InnateDB. Organism: Homo sapiens.

- APP interacts with FNDC3A (physical association). protein array, PMID 21832049
- FNDC3A interacts with ELAVL1 (physical association; FNDC3A rna). anti bait coimmunoprecipitation, epithelial cell, cervical cancer cell line, PMID 19322201
- FNDC3A interacts with POLR2F (transcriptional regulation; FNDC3A dna). chromatin immunoprecipitation assay, lymphocyte, Burkitt lymphoma cell line, PMID 23994473